EC 3.4.25.1: proteasome endopeptidase complex (BRENDA) (part 2 of 8)
Reaction: cleavage of peptide bonds with very broad specificity
Inhibitors (-) in Homo sapiens: bortezomib (activates the mitochondrial pathway of apoptosis in activated CD4+ T cells by disrupting the equilibrium of pro-apoptotic and anti-apoptotic proteins at the outer mitochondrial membrane and by inducing the generation of reactive oxygen species) [Berges 2009]; gold(I)- and gold(III)-compound-mediated proteasome inhibition and cell death induction are completely reversed by the addition of reducing agents, e.g. dithiothreitol or N-acetyl-L-cysteine [Zhang 2010]; [Au(ESDT)]2 (i.e. AUL15, a gold(I)-dithiocarbamato species, inhibits the chymotrypsin-like activity of purified 20S proteasome and 26S proteasome in breast cancer cells) [Zhang 2010]; [AuBr2(ESDT)] (i.e. AUL12, a gold(III)-dithiocarbamato species, inhibits the chymotrypsin-like activity of purified 20S proteasome and 26S proteasome in breast cancer cells) [Zhang 2010]; Yu101 [Radhakrishnan 2010]; glidobactin A (GlbA) [Clerc 2009]; syrbactins, a family of natural products produced by strains of the plant pathogen Pseudomonas syringae pv. syringae, that belong either to the syringolin or glidobactin class, are highly potent proteasome inhibitors [Clerc 2009]; N2-(decylcarbamoyl)-N-[(3E,5S,8S,9E)-2,7-dioxo-5-(propan-2-yl)-1,6-diazacyclododeca-3,9-dien-8-yl]-L-valinamide (rational design and synthesis of a syringolin A-based lipophilic derivative, which proves to be a very potent syrbactin-based proteasome inhibitor) [Clerc 2009]; syringolin A (SylA, synthesis and inhibitory potency, overview) [Clerc 2009]; syringolin A methyl ester [Clerc 2009]; syringolin B (SylB, synthesis and inhibitory potency, overview) [Clerc 2009]; ethanol (ethanol-induced proteasome inhibition in liver cells) [Bardag-Gorce 2009]; epoxomicin (EPOX, a specific proteasome inhibitor, abolishes chymotrypsin-like activity in both wild-type 20S and a3DN 20S mutant proteasomes after pre-treatment with 50 mM epoxomicin) [Deriziotis 2011]; prion protein (recombinant mouse aggregated beta-PrP binds directly to human 20S and 26S proteasomes, i.e. its 20S core particle, overview. Conversion of cellular prion protein, PrPC, to toxic beta-sheet isoforms, PrPSc, which inhibit the ubiquitin-proteasome system and lead to accumulation of the system substrates, are associated with the prion diseases. PrP aggregates inhibit by stabilising the closed conformation of the substrate entry channel. The 20S proteasome is not inhibited when the gate in the alpha-ring is open due to a truncation mutation or by association with PA26/PA28. Modelling of location of aggregated beta-sheet rich PrP binding to the 20S proteasome and inhibition mechanism, detailed overview) [Deriziotis 2011]
Inhibitors (-) in Homo sapiens: carfilzomib [Sun 2015, Harshbarger 2015]; marizomib [Sun 2015]; MG-132 [Sun 2015, Rut 2018]; N-(tert-butoxycarbonyl)-L-phenylalanyl-N-[(2S)-1-(furan-2-yl)-4-methyl-1-oxopentan-2-yl]-O-methyl-L-tyrosinamide (60.06% inhibition at 0.01 mM) [Sun 2015]; N-(tert-butoxycarbonyl)-O-methyl-L-tyrosyl-N-[(2S)-1-(furan-2-yl)-4-methyl-1-oxopentan-2-yl]-L-tyrosinamide (89.7% inhibition at 0.01 mM) [Sun 2015]; N-(tert-butoxycarbonyl)-O-methyl-L-tyrosyl-N-[(2S)-1-(furan-2-yl)-4-methyl-1-oxopentan-2-yl]-O-methyl-L-tyrosinamide (69.7% inhibition at 0.01 mM) [Sun 2015]; N-[(benzyloxy)carbonyl]-L-leucyl-N-[(2S)-1-(furan-2-yl)-4-methyl-1-oxopentan-2-yl]-L-phenylalaninamide (58.5% inhibition at 0.01 mM) [Sun 2015]; N-[(benzyloxy)carbonyl]-L-leucyl-N-[(2S)-1-(furan-2-yl)-4-methyl-1-oxopentan-2-yl]-O-methyl-L-tyrosinamide (73.4% inhibition at 0.01 mM) [Sun 2015]; N-[(benzyloxy)carbonyl]-L-phenylalanyl-N-[(2S)-1-(furan-2-yl)-4-methyl-1-oxopentan-2-yl]-O-methyl-L-tyrosinamide (82.2% inhibition at 0.01 mM) [Sun 2015]; Nalpha-(tert-butoxycarbonyl)-N-[(2S)-1-(furan-2-yl)-4-methyl-1-oxopentan-2-yl]-L-phenylalaninamide (7.7% inhibition at 0.01 mM) [Sun 2015]; Nalpha-(tert-butoxycarbonyl)-N-[(2S)-1-(furan-2-yl)-4-methyl-1-oxopentan-2-yl]-L-tyrosinamide (16.5% inhibition at 0.01 mM) [Sun 2015]; Nalpha-(tert-butoxycarbonyl)-N-[(2S)-1-[[(2S)-1-(furan-2-yl)-4-methyl-1-oxopentan-2-yl]amino]-1-oxo-3-phenylpropan-2-yl]-O-methyl-L-tyrosinamide (73% inhibition at 0.01 mM) [Sun 2015]; Nalpha-[(2S)-2-[2-(tert-butoxycarbonyl)hydrazinyl]-4-phenylbutanoyl]-N-[(2S)-1-(furan-2-yl)-4-methyl-1-oxopentan-2-yl]-L-phenylalaninamide [Sun 2015]; Nalpha-[(2S)-2-[[(benzyloxy)carbonyl]amino]-4-(4-methoxyphenyl)butanoyl]-N-[(2S)-1-(furan-2-yl)-4-methyl-1-oxopentan-2-yl]-L-tyrosinamide (84.8% inhibition at 0.01 mM) [Sun 2015]; Nalpha-[(2S)-2-[[(benzyloxy)carbonyl]amino]-4-phenylbutanoyl]-N-[(2S)-1-(furan-2-yl)-4-methyl-1-oxopentan-2-yl]-L-phenylalaninamide (47.5% inhibition at 0.01 mM) [Sun 2015]; Nalpha-[(2S)-2-[[(benzyloxy)carbonyl]amino]-4-phenylbutanoyl]-N-[(2S)-1-(furan-2-yl)-4-methyl-1-oxopentan-2-yl]-L-tyrosinamide (67.1% inhibition at 0.01 mM) [Sun 2015]; Nalpha-[(2S)-2-[[(benzyloxy)carbonyl]amino]-4-phenylbutanoyl]-N-[(2S)-1-(furan-2-yl)-4-methyl-1-oxopentan-2-yl]-O-methyl-L-tyrosinamide (14.9% inhibition at 0.01 mM) [Sun 2015]; Nalpha-[(benzyloxy)carbonyl]-N-[(2S)-1-(furan-2-yl)-4-methyl-1-oxopentan-2-yl]-L-phenylalaninamide (5.7% inhibition at 0.01 mM) [Sun 2015]; Nalpha-[(benzyloxy)carbonyl]-N-[(2S)-1-(furan-2-yl)-4-methyl-1-oxopentan-2-yl]-L-tyrosinamide (13.6% inhibition at 0.01 mM) [Sun 2015]
Inhibitors (-) in Homo sapiens: Nalpha-[(benzyloxy)carbonyl]-N-[(2S)-1-[[(2S)-1-(furan-2-yl)-4-methyl-1-oxopentan-2-yl]amino]-3-(4-methoxyphenyl)-1-oxopropan-2-yl]-O-methyl-L-tyrosinamide (60.5% inhibition at 0.01 mM) [Sun 2015]; Nalpha-[(benzyloxy)carbonyl]-N-[(2S)-1-[[(2S)-1-(furan-2-yl)-4-methyl-1-oxopentan-2-yl]amino]-4-methyl-1-oxopentan-2-yl]-O-methyl-L-tyrosinamide (36.4% inhibition at 0.01 mM) [Sun 2015]; bortezomib (slow-binding inhibitor, kinetic analysis) [Hasinoff 2018]; delanzomib (slow-binding inhibitor, kinetic analysis) [Hasinoff 2018]; ixazomib (slow-binding inhibitor, kinetic analysis) [Hasinoff 2018]; adamantaneacetyl-(6-aminohexanoyl)3-(leucyl)3-vinylmethyl sulfone [Da Fonseca 2015]
Ki in Homo sapiens: 0.0000014 mM for delanzomib (pH 8.0, 30°C) [Hasinoff 2018]; 0.0000016 mM for bortezomib (pH 8.0, 30°C) [Hasinoff 2018]; 0.0000049 mM for ixazomib (pH 8.0, 30°C) [Hasinoff 2018]
IC50 in Homo sapiens: 0.00785 mM for N-[(1S)-1-benzyl-2-[[(1S)-1-(furan-2-ylcarbonyl)-3-methylbutyl]amino]-2-oxoethyl]-Na-(tert-butoxycarbonyl)-L-phenylalaninamide [Fu 2007]; 0.000086-0.000194 mM for (-)-epigallocatechin-3-gallate (inhibition of the chymotrypsin-like activity of the proteasome in vitro, pH not specified in the publication, temperature not specified in the publication) [Huo 2010]; 0.019 mM for (2R,3S)-1,2,3,4-tetrahydronaphthalene-2,3-diyl bis(3,4,5-trihydroxybenzoate) (for the chymotrypsin-like activity, pH 7.5, 37°C) [Huo 2010]; 0.029 mM for (2R,3S)-1,2,3,4-tetrahydronaphthalene-2,3-diyl bis(3,5-dihydroxybenzoate) (for the chymotrypsin-like activity, pH 7.5, 37°C) [Huo 2010]; cell growth inhibition activities, overview [Nakamura 2009]; 0.00028 mM for N-(tert-butoxycarbonyl)glycyl-N5-[(1R)-1-(dihydroxyboranyl)-3-methylbutyl]-N1-(naphthalen-2-ylmethyl)-L-glutamamide (chymotrypsin-like, b5 activity of 20S proteasome, pH not specified in the publication, temperature not specified in the publication) [Nakamura 2009]; 0.00054 mM for N-(tert-butoxycarbonyl)glycyl-N1-benzyl-N5-[(1R)-1-(dihydroxyboranyl)-3-methylbutyl]-L-glutamamide (chymotrypsin-like, b5 activity of 20S proteasome, pH not specified in the publication, temperature not specified in the publication) [Nakamura 2009]; 0.00068 mM for N2-(tert-butoxycarbonyl)-N6-[(1R)-1-(dihydroxyboranyl)-3-methylbutyl]-N-(naphthalen-2-ylmethyl)-6-oxo-L-lysinamide (caspase-like, b1 activity of 20S proteasome, pH not specified in the publication, temperature not specified in the publication) [Nakamura 2009]; 0.00084 mM for N-(tert-butoxycarbonyl)-L-alanyl-N5-[(1R)-1-(dihydroxyboranyl)-3-methylbutyl]-N1-(naphthalen-2-ylmethyl)-L-glutamamide (chymotrypsin-like, b5 activity of 20S proteasome, pH not specified in the publication, temperature not specified in the publication) [Nakamura 2009]; 0.00147 mM for N-(tert-butoxycarbonyl)-L-phenylalanyl-N5-[(1R)-1-(dihydroxyboranyl)-3-methylbutyl]-N1-(naphthalen-2-ylmethyl)-L-glutamamide (chymotrypsin-like, b5 activity of 20S proteasome, pH not specified in the publication, temperature not specified in the publication) [Nakamura 2009]; 0.0015 mM for N-(tert-butoxycarbonyl)-L-isoleucyl-N5-[(1R)-1-(dihydroxyboranyl)-3-methylbutyl]-N1-(naphthalen-2-ylmethyl)-L-glutamamide (chymotrypsin-like, b5 activity of 20S proteasome, pH not specified in the publication, temperature not specified in the publication) [Nakamura 2009]; 0.00274 mM for N-(tert-butoxycarbonyl)glycyl-N6-[(1R)-1-(dihydroxyboranyl)-3-methylbutyl]-N-(naphthalen-2-ylmethyl)-6-oxo-L-lysinamide (chymotrypsin-like, b5 activity of 20S proteasome, pH not specified in the publication, temperature not specified in the publication) [Nakamura 2009]
IC50 in Homo sapiens: 0.00412 mM for N2-(tert-butoxycarbonyl)-N6-[(1R)-1-(dihydroxyboranyl)-3-methylbutyl]-N-(naphthalen-2-ylmethyl)-6-oxo-L-lysinamide (chymotrypsin-like, b5 activity of 20S proteasome, pH not specified in the publication, temperature not specified in the publication) [Nakamura 2009]; 0.00428 mM for N-(tert-butoxycarbonyl)-L-alanyl-N6-[(1R)-1-(dihydroxyboranyl)-3-methylbutyl]-N-(naphthalen-2-ylmethyl)-6-oxo-L-lysinamide (chymotrypsin-like, b5 activity of 20S proteasome, pH not specified in the publication, temperature not specified in the publication) [Nakamura 2009]; 0.00451 mM for N2-(tert-butoxycarbonyl)-N-[(1R)-1-(dihydroxyboranyl)-3-methylbutyl]-3-[(naphthalen-2-ylmethyl)amino]-3-oxo-D-alaninamide (chymotrypsin-like, b5 activity of 20S proteasome, pH not specified in the publication, temperature not specified in the publication) [Nakamura 2009]; 0.00723 mM for N2-(tert-butoxycarbonyl)-N5-[(1R)-1-(dihydroxyboranyl)-3-methylbutyl]-N1-(naphthalen-2-ylmethyl)-L-glutamamide (caspase-like, b1 activity of 20S proteasome, pH not specified in the publication, temperature not specified in the publication) [Nakamura 2009]; 0.00854 mM for N-(tert-butoxycarbonyl)glycyl-N5-[(1R)-1-(dihydroxyboranyl)-3-methylbutyl]-N1-(naphthalen-2-ylmethyl)-L-glutamamide (caspase-like, b1 activity of 20S proteasome, pH not specified in the publication, temperature not specified in the publication) [Nakamura 2009]; 0.00984 mM for N-(tert-butoxycarbonyl)glycyl-N1-benzyl-N5-[(1R)-1-(dihydroxyboranyl)-3-methylbutyl]-L-glutamamide (caspase-like, b1 activity of 20S proteasome, pH not specified in the publication, temperature not specified in the publication) [Nakamura 2009]; 0.01 mM for N-(tert-butoxycarbonyl)-L-alanyl-N5-[(1R)-1-(dihydroxyboranyl)-3-methylbutyl]-N1-(naphthalen-2-ylmethyl)-L-glutamamide (above, caspase-like, b1 activity of 20S proteasome, pH not specified in the publication, temperature not specified in the publication) [Nakamura 2009]; 0.01 mM for N-(tert-butoxycarbonyl)-L-phenylalanyl-N5-[(1R)-1-(dihydroxyboranyl)-3-methylbutyl]-N1-(naphthalen-2-ylmethyl)-L-glutamamide (above, caspase-like, b1 activity of 20S proteasome, pH not specified in the publication, temperature not specified in the publication) [Nakamura 2009]; 0.01 mM for N-(tert-butoxycarbonyl)glycyl-N6-[(1R)-1-(dihydroxyboranyl)-3-methylbutyl]-N-(naphthalen-2-ylmethyl)-6-oxo-L-lysinamide (above, caspase-like, b1 activity of 20S proteasome, pH not specified in the publication, temperature not specified in the publication) [Nakamura 2009]
IC50 in Homo sapiens: 0.01 mM for N-(tert-butoxycarbonyl)-L-alanyl-N6-[(1R)-1-(dihydroxyboranyl)-3-methylbutyl]-N-(naphthalen-2-ylmethyl)-6-oxo-L-lysinamide (above, caspase-like, b1 activity of 20S proteasome, pH not specified in the publication, temperature not specified in the publication) [Nakamura 2009]; 0.01 mM for N-(tert-butoxycarbonyl)-L-isoleucyl-N5-[(1R)-1-(dihydroxyboranyl)-3-methylbutyl]-N1-(naphthalen-2-ylmethyl)-L-glutamamide (above, caspase-like, b1 activity of 20S proteasome, pH not specified in the publication, temperature not specified in the publication) [Nakamura 2009]; 0.01 mM for N2-(tert-butoxycarbonyl)-N-[(1R)-1-(dihydroxyboranyl)-3-methylbutyl]-3-[(naphthalen-2-ylmethyl)amino]-3-oxo-D-alaninamide (above, caspase-like, b1 activity of 20S proteasome, pH not specified in the publication, temperature not specified in the publication) [Nakamura 2009]; 0.01 mM for N2-(tert-butoxycarbonyl)-N5-[(1R)-1-(dihydroxyboranyl)-3-methylbutyl]-N1-(naphthalen-2-ylmethyl)-L-glutamamide (above, chymotrypsin-like, b5 activity of 20S proteasome, pH not specified in the publication, temperature not specified in the publication) [Nakamura 2009]; 0.01 mM for N-(tert-butoxycarbonyl)glycyl-N5-[(1R)-1-(dihydroxyboranyl)-3-methylbutyl]-N1-(naphthalen-2-ylmethyl)-L-glutamamide (above, trypsin-like, b1 activity of 20S proteasome, pH not specified in the publication, temperature not specified in the publication) [Nakamura 2009]; 0.01 mM for N-(tert-butoxycarbonyl)-L-alanyl-N5-[(1R)-1-(dihydroxyboranyl)-3-methylbutyl]-N1-(naphthalen-2-ylmethyl)-L-glutamamide (above, trypsin-like, b1 activity of 20S proteasome, pH not specified in the publication, temperature not specified in the publication) [Nakamura 2009]; 0.01 mM for N-(tert-butoxycarbonyl)-L-phenylalanyl-N5-[(1R)-1-(dihydroxyboranyl)-3-methylbutyl]-N1-(naphthalen-2-ylmethyl)-L-glutamamide (above, trypsin-like, b1 activity of 20S proteasome, pH not specified in the publication, temperature not specified in the publication) [Nakamura 2009]; 0.01 mM for N-(tert-butoxycarbonyl)glycyl-N1-benzyl-N5-[(1R)-1-(dihydroxyboranyl)-3-methylbutyl]-L-glutamamide (above, trypsin-like, b1 activity of 20S proteasome, pH not specified in the publication, temperature not specified in the publication) [Nakamura 2009]; 0.01 mM for N-(tert-butoxycarbonyl)glycyl-N6-[(1R)-1-(dihydroxyboranyl)-3-methylbutyl]-N-(naphthalen-2-ylmethyl)-6-oxo-L-lysinamide (above, trypsin-like, b1 activity of 20S proteasome, pH not specified in the publication, temperature not specified in the publication) [Nakamura 2009]
IC50 in Homo sapiens: 0.01 mM for N-(tert-butoxycarbonyl)-L-alanyl-N6-[(1R)-1-(dihydroxyboranyl)-3-methylbutyl]-N-(naphthalen-2-ylmethyl)-6-oxo-L-lysinamide (above, trypsin-like, b1 activity of 20S proteasome, pH not specified in the publication, temperature not specified in the publication) [Nakamura 2009]; 0.01 mM for N2-(tert-butoxycarbonyl)-N5-[(1R)-1-(dihydroxyboranyl)-3-methylbutyl]-N1-(naphthalen-2-ylmethyl)-L-glutamamide (above, trypsin-like, b1 activity of 20S proteasome, pH not specified in the publication, temperature not specified in the publication) [Nakamura 2009]; 0.01 mM for N2-(tert-butoxycarbonyl)-N6-[(1R)-1-(dihydroxyboranyl)-3-methylbutyl]-N-(naphthalen-2-ylmethyl)-6-oxo-L-lysinamide (above, trypsin-like, b1 activity of 20S proteasome, pH not specified in the publication, temperature not specified in the publication) [Nakamura 2009]; 0.01 mM for N-(tert-butoxycarbonyl)-L-isoleucyl-N5-[(1R)-1-(dihydroxyboranyl)-3-methylbutyl]-N1-(naphthalen-2-ylmethyl)-L-glutamamide (above, trypsin-like, b1 activity of 20S proteasome, pH not specified in the publication, temperature not specified in the publication) [Nakamura 2009]; 0.01 mM for N2-(tert-butoxycarbonyl)-N-[(1R)-1-(dihydroxyboranyl)-3-methylbutyl]-3-[(naphthalen-2-ylmethyl)amino]-3-oxo-D-alaninamide (above, trypsin-like, b1 activity of 20S proteasome, pH not specified in the publication, temperature not specified in the publication) [Nakamura 2009]; 0.00022 mM for 1-[1-(1-[(2,4-dioxoimidazolidin-1-ylimino)-methyl]-2-phenyl-ethylcarbamoyl)-2-(1H-indol-3-yl)-ethylcarbamoyl]-2-(1H-indol) (pH 7.5, 30°C) [Baumann 2009]; 0.00000865 mM for N2-(decylcarbamoyl)-N-[(3E,5S,8S,9E)-2,7-dioxo-5-(propan-2-yl)-1,6-diazacyclododeca-3,9-dien-8-yl]-L-valinamide (for the chymotrypsin-like activity, pH not specified in the publication, temperature not specified in the publication) [Clerc 2009]; 0.000049 mM for glidobactin A (for the chymotrypsin-like activity, pH not specified in the publication, temperature not specified in the publication) [Clerc 2009]; 0.0000796 mM for N2-(decylcarbamoyl)-N-[(3E,5S,8S,9E)-2,7-dioxo-5-(propan-2-yl)-1,6-diazacyclododeca-3,9-dien-8-yl]-L-valinamide (for the trypsin-like activity, pH not specified in the publication, temperature not specified in the publication) [Clerc 2009]; 0.000757 mM for syringolin A methyl ester (for the chymotrypsin-like activity, pH not specified in the publication, temperature not specified in the publication) [Clerc 2009]; 0.00102 mM for syringolin A (for the chymotrypsin-like activity, pH not specified in the publication, temperature not specified in the publication) [Clerc 2009]
IC50 in Homo sapiens: 0.002 mM for glidobactin A (for the trypsin-like activity, pH not specified in the publication, temperature not specified in the publication) [Clerc 2009]; 0.00778 mM for syringolin B (for the chymotrypsin-like activity, pH not specified in the publication, temperature not specified in the publication) [Clerc 2009]; 0.0103 mM for syringolin A (for the trypsin-like activity, pH not specified in the publication, temperature not specified in the publication) [Clerc 2009]; 0.0187 mM for syringolin A methyl ester (for the trypsin-like activity, pH not specified in the publication, temperature not specified in the publication) [Clerc 2009]; 0.1078 mM for syringolin B (for the trypsin-like activity, pH not specified in the publication, temperature not specified in the publication) [Clerc 2009]; 0.0000373 mM for MG-132 (in 10 mM HEPES (pH 7.6), at 37°C) [Sun 2015]; 0.00164 mM for N-(tert-butoxycarbonyl)-O-methyl-L-tyrosyl-N-[(2S)-1-(furan-2-yl)-4-methyl-1-oxopentan-2-yl]-L-tyrosinamide (in 10 mM HEPES (pH 7.6), at 37°C) [Sun 2015]; 0.00262 mM for N-[(benzyloxy)carbonyl]-L-phenylalanyl-N-[(2S)-1-(furan-2-yl)-4-methyl-1-oxopentan-2-yl]-O-methyl-L-tyrosinamide (in 10 mM HEPES (pH 7.6), at 37°C) [Sun 2015]; 0.00327 mM for Nalpha-[(2S)-2-[[(benzyloxy)carbonyl]amino]-4-(4-methoxyphenyl)butanoyl]-N-[(2S)-1-(furan-2-yl)-4-methyl-1-oxopentan-2-yl]-L-tyrosinamide (in 10 mM HEPES (pH 7.6), at 37°C) [Sun 2015]; 0.00585 mM for N-[(benzyloxy)carbonyl]-L-leucyl-N-[(2S)-1-(furan-2-yl)-4-methyl-1-oxopentan-2-yl]-O-methyl-L-tyrosinamide (in 10 mM HEPES (pH 7.6), at 37°C) [Sun 2015]; 0.00601 mM for Nalpha-[(benzyloxy)carbonyl]-N-[(2S)-1-[[(2S)-1-(furan-2-yl)-4-methyl-1-oxopentan-2-yl]amino]-3-(4-methoxyphenyl)-1-oxopropan-2-yl]-O-methyl-L-tyrosinamide (in 10 mM HEPES (pH 7.6), at 37°C) [Sun 2015]; 0.00642 mM for Nalpha-[(2S)-2-[[(benzyloxy)carbonyl]amino]-4-phenylbutanoyl]-N-[(2S)-1-(furan-2-yl)-4-methyl-1-oxopentan-2-yl]-L-tyrosinamide (in 10 mM HEPES (pH 7.6), at 37°C) [Sun 2015]; 0.00682 mM for Nalpha-(tert-butoxycarbonyl)-N-[(2S)-1-[[(2S)-1-(furan-2-yl)-4-methyl-1-oxopentan-2-yl]amino]-1-oxo-3-phenylpropan-2-yl]-O-methyl-L-tyrosinamide (in 10 mM HEPES (pH 7.6), at 37°C) [Sun 2015]; 0.00756 mM for N-[(benzyloxy)carbonyl]-L-leucyl-N-[(2S)-1-(furan-2-yl)-4-methyl-1-oxopentan-2-yl]-L-phenylalaninamide (in 10 mM HEPES (pH 7.6), at 37°C) [Sun 2015]; 0.00785 mM for Nalpha-[(2S)-2-[2-(tert-butoxycarbonyl)hydrazinyl]-4-phenylbutanoyl]-N-[(2S)-1-(furan-2-yl)-4-methyl-1-oxopentan-2-yl]-L-phenylalaninamide (in 10 mM HEPES (pH 7.6), at 37°C) [Sun 2015]
IC50 in Homo sapiens: 0.00815 mM for N-(tert-butoxycarbonyl)-O-methyl-L-tyrosyl-N-[(2S)-1-(furan-2-yl)-4-methyl-1-oxopentan-2-yl]-O-methyl-L-tyrosinamide (in 10 mM HEPES (pH 7.6), at 37°C) [Sun 2015]; 0.00839 mM for Nalpha-[(2S)-2-[[(benzyloxy)carbonyl]amino]-4-phenylbutanoyl]-N-[(2S)-1-(furan-2-yl)-4-methyl-1-oxopentan-2-yl]-L-phenylalaninamide (in 10 mM HEPES (pH 7.6), at 37°C) [Sun 2015]; 0.00942 mM for N-(tert-butoxycarbonyl)-L-phenylalanyl-N-[(2S)-1-(furan-2-yl)-4-methyl-1-oxopentan-2-yl]-O-methyl-L-tyrosinamide (in 10 mM HEPES (pH 7.6), at 37°C) [Sun 2015]; 0.01 mM for Nalpha-(tert-butoxycarbonyl)-N-[(2S)-1-(furan-2-yl)-4-methyl-1-oxopentan-2-yl]-L-phenylalaninamide (IC50 above 0.01 mM, in 10 mM HEPES (pH 7.6), at 37°C) [Sun 2015]; 0.01 mM for Nalpha-(tert-butoxycarbonyl)-N-[(2S)-1-(furan-2-yl)-4-methyl-1-oxopentan-2-yl]-L-tyrosinamide (IC50 above 0.01 mM, in 10 mM HEPES (pH 7.6), at 37°C) [Sun 2015]; 0.01 mM for Nalpha-[(2S)-2-[[(benzyloxy)carbonyl]amino]-4-phenylbutanoyl]-N-[(2S)-1-(furan-2-yl)-4-methyl-1-oxopentan-2-yl]-O-methyl-L-tyrosinamide (IC50 above 0.01 mM, in 10 mM HEPES (pH 7.6), at 37°C) [Sun 2015]; 0.01 mM for Nalpha-[(benzyloxy)carbonyl]-N-[(2S)-1-(furan-2-yl)-4-methyl-1-oxopentan-2-yl]-L-phenylalaninamide (IC50 above 0.01 mM, in 10 mM HEPES (pH 7.6), at 37°C) [Sun 2015]; 0.01 mM for Nalpha-[(benzyloxy)carbonyl]-N-[(2S)-1-(furan-2-yl)-4-methyl-1-oxopentan-2-yl]-L-tyrosinamide (IC50 above 0.01 mM, in 10 mM HEPES (pH 7.6), at 37°C) [Sun 2015]; 0.01 mM for Nalpha-[(benzyloxy)carbonyl]-N-[(2S)-1-[[(2S)-1-(furan-2-yl)-4-methyl-1-oxopentan-2-yl]amino]-4-methyl-1-oxopentan-2-yl]-O-methyl-L-tyrosinamide (IC50 above 0.01 mM, in 10 mM HEPES (pH 7.6), at 37°C) [Sun 2015]
KM in Homo sapiens: 0.027 mM for acetyl-YWTQ-7-amido-4-carbamoylcoumarin (pH 7.8, 25°C) [Wang 2003]; 0.032 mM for acetyl-EPFD-7-amido-4-carbamoylcoumarin (pH 7.8, 25°C) [Wang 2003]; 0.11 mM for acetyl-norleucine-Arg-norleucine-Arg-7-amido-4-carbamoylcoumarin (pH 7.8, 25°C) [Wang 2003]; 0.36 mM for acetyl-HHSL-7-amido-4-carbamoylcoumarin (pH 7.5, 25°C) [Wang 2003]; 0.0042 mM for ABZ-Val-Val-Ser-(4-guanidino-Phe)-Ala-Met-Gly-Tyr(3-NO2)-NH2 (20S proteasome, pH 8.2, 37°C) [Gruba 2016]; 0.0177 mM for ABZ-Val-Val-Ser-Arg-Ser-Leu-Gly-Tyr(3-NO2)-NH2 (20S proteasome, pH 8.2, 37°C) [Gruba 2016]; 0.0094 mM for acetyl-Arg-hSer-Thr-Arg-7-amido-4-methylcoumarin (pH 7.5, 37°C) [Rut 2018]; 0.0159 mM for acetyl-hArg-Pro-2-fluoro-Phe-Asp-7-amido-4-methylcoumarin (pH 7.5, 37°C) [Rut 2018]; 0.0432 mM for acetyl-hArg-Pro-Abu-Asp-7-amido-4-methylcoumarin (pH 7.5, 37°C) [Rut 2018]; 0.051 mM for acetyl-betaAla-Met(sulfone)-Thr-Arg-7-amido-4-methylcoumarin (pH 7.5, 37°C) [Rut 2018]
kcat in Homo sapiens: 0.27 s-1 for acetyl-YWTQ-7-amido-4-carbamoylcoumarin (pH 7.8, 25°C) [Wang 2003]; 0.97 s-1 for acetyl-EPFD-7-amido-4-carbamoylcoumarin (pH 7.8, 25°C) [Wang 2003]; 3.3 s-1 for acetyl-norleucine-Arg-norleucine-Arg-7-amido-4-carbamoylcoumarin (pH 7.8, 25°C) [Wang 2003]; 5.34 s-1 for acetyl-norleucine-Arg-norleucine-Arg-7-amido-4-carbamoylcoumarin (pH 7.8, 25°C) [Wang 2003]; 36.3 s-1 for acetyl-HHSL-7-amido-4-carbamoylcoumarin (pH 7.5, 25°C) [Wang 2003]; 8.4 s-1 for ABZ-Val-Val-Ser-(4-guanidino-Phe)-Ala-Met-Gly-Tyr(3-NO2)-NH2 (20S proteasome, pH 8.2, 37°C) [Gruba 2016]; 16.5 s-1 for ABZ-Val-Val-Ser-Arg-Ser-Leu-Gly-Tyr(3-NO2)-NH2 (20S proteasome, pH 8.2, 37°C) [Gruba 2016]; 1.343 s-1 for acetyl-hArg-Pro-Abu-Asp-7-amido-4-methylcoumarin (pH 7.5, 37°C) [Rut 2018]; 1.844 s-1 for acetyl-hArg-Pro-2-fluoro-Phe-Asp-7-amido-4-methylcoumarin (pH 7.5, 37°C) [Rut 2018]; 2.233 s-1 for acetyl-betaAla-Met(sulfone)-Thr-Arg-7-amido-4-methylcoumarin (pH 7.5, 37°C) [Rut 2018]; 2.837 s-1 for acetyl-Arg-hSer-Thr-Arg-7-amido-4-methylcoumarin (pH 7.5, 37°C) [Rut 2018]
kcat/KM in Homo sapiens: 934 mM-1 s-1 for ABZ-Val-Val-Ser-Arg-Ser-Leu-Gly-Tyr(3-NO2)-NH2 (20S proteasome, pH 8.2, 37°C) [Gruba 2016]; 1980 mM-1 s-1 for ABZ-Val-Val-Ser-(4-guanidino-Phe)-Ala-Met-Gly-Tyr(3-NO2)-NH2 (20S proteasome, pH 8.2, 37°C) [Gruba 2016]; 20.61 mM-1 s-1 for acetyl-Phe-Thr(Bzl)-His(3-benzyloxymethyl)-Leu-7-amido-4-methylcoumarin (pH 7.5, 37°C) [Rut 2018]; 31.11 mM-1 s-1 for acetyl-hArg-Pro-Abu-Asp-7-amido-4-methylcoumarin (pH 7.5, 37°C) [Rut 2018]; 43.79 mM-1 s-1 for acetyl-betaAla-Met(sulfone)-Thr-Arg-7-amido-4-methylcoumarin (pH 7.5, 37°C) [Rut 2018]; 116.1 mM-1 s-1 for acetyl-hArg-Pro-2-fluoro-Phe-Asp-7-amido-4-methylcoumarin (pH 7.5, 37°C) [Rut 2018]; 301 mM-1 s-1 for acetyl-Arg-hSer-Thr-Arg-7-amido-4-methylcoumarin (pH 7.5, 37°C) [Rut 2018]
Specific activity in Homo sapiens: 29 µmol/min/mg (chymotrypsin-like activity, KG1a cells, pH 7.4, 22°C) [Matondo 2010]; 71 µmol/min/mg (chymotrypsin-like activity, U-937 cells, pH 7.4, 22°C) [Matondo 2010]
Function in Homo sapiens: physiological function (the ubiquitin-proteasome system is involved in many cellular functions by mediating selective protein degradation. Protein substrates are first selected and marked by polyubiquitination, polyubiquitinated proteins are next recognized and degraded by the 26S proteasome, which consists of a 20S catalytic core particle and a 19S regulatory particle. Once polyubiquitin on a substrate protein is recruited to the 19S RP, the protein moiety is unfolded, translocated into the 20S CP, and finally degraded with release of polyubiquitin, which is processed into free ubiquitin and recycled) [Elangovan 2009]; inhibition of this enzymatic activity with beta-subunit-specific proteasome inhibitors may provide an anti-tumoral effect by inhibiting cell proliferation and angiogenesis, and by selectively inducing apoptosis of tumor cells [Baldisserotto 2009a]; the barrel-shaped proteolytic 20S proteasome core particle which consists of four seven-subunit rings, is capped at one or both ends by 19S regulatory particles and is the central part of the large, 2.4 MDa, multi-subunit protease complexes performing ATP-dependent degradation of poly-ubiquitinated proteins, and being responsible for the majority of the non-lysosomal proteolysis which occurs in eukaryotic cells [Baldisserotto 2009b]; primary Waldenstroem macroglobulinemia cells express higher level of immunoproteasome 20S compared with constitutive proteasome 20S. Selective inhibition of the chymotrypsin-like activity of constitutive proteasome 20S and immunoproteasome 20S represents a sufficient and successful strategy to induce antineoplastic effect in hematologic tumors [Roccaro 2010]; physiological function (proteasome inhibition increases the sensitivity of tumor cells toward cytolytic T-cell attack by NOXA-mediated enhancement of mitochondrial second mitochondria-derived activator of caspase, SMAC, release, overview) [Seeger 2010]; the 26S proteasome consists of a 20S multicatalytic core capped on either end with 19S regulatory subunits. The 20S proteasome is a chambered, barrel-like structure containing two heptameric rings made from alpha subunits and two heptameric rings made from beta subunits. The alpha rings perform capping and gating functions, whereas three of the beta subunits, beta1, beta2, and beta5, contain the NH2-terminal threonines responsible for the different proteasome proteolytic activities. The beta1, beta2, and beta5 subunits are referred to as caspase-like, trypsin-like, and chymotrypsin-like, respectively [Kupperman 2010]
Function in Homo sapiens: the proteasomal chymotrypsin-like activity inhibition is associated with accumulated levels of ubiquitinated proteins [Hindo 2009]; metabolism (the expression of unstable proteins is regulated by transcriptional regulation and not by degradation of the unstable protein by the ubiquitin/proteasome system, overview) [Alvarez-Castelao 2009]; metabolism (inhibition of the proteolytic activity of the proteasome induces apoptosis and suppresses essential functions of activated human CD4+ T cells, and proteasome inhibition activates the mitochondrial pathway of apoptosis in human CD4+ T cells, detailed mechanisms of apoptosis, overview) [Berges 2009]; inhibition of the proteasomes by gold complexes results in accumulation of ubiquitinated proteins and proteasome target proteins, and induction of cell death, but at significantly different levels [Zhang 2010]; proteasome inhibitors, but not a Nedd8 pathway inhibitor, upregulate RNA levels of PSM genes in cancer cells [Radhakrishnan 2010]; physiological function (it is possible to restore significant levels of enzyme activity to 17 of 18 disease causing missense mutations in human cystathionine beta-synthase expressed in Saccharomyces cerevisiae by exposure to ethanol, proteasome inhibitors, e.g. bortezomib or MG132, or deletion of the Hsp26 small heat shock protein. All three of these treatments induce Hsp70, which is necessary but not sufficient for rescue, overview. The treatment can also rescue disease-causing mutations in human p53 and the methylene tetrahydrofolate reductase gene) [Singh 2010]; metabolism (the ubiquitin-proteasome pathway plays an important role in a variety of cellular functions, primarily via its proteolytic activity, and is one of the vital pathways in the cell that becomes dysfunctional as a result of chronic ethanol consumption. The inhibition of proteasome activity in the nucleus is therefore etiologically involved in the accumulation of damaged proteins in the nucleus, and in the deregulation of transcription) [Bardag-Gorce 2009]; physiological function (the ubiquitin-proteasome pathway is essential for promoting the exchange of transcriptional factors on chromatin) [Bardag-Gorce 2009]; structures of the 26S proteasome, e.g. the 19S subunits of 26S proteasome, including proteasomal ATPases, ubiquitin receptors, deubiquitinating enzymes and subunits that contain PCI domain, or the molecular structures of the barrel-shaped 20S protease core particle, 20S CP, detailed overview [Kim 2011]
Function in Homo sapiens: physiological function (the 26S proteasome plays an essential role in the process of ATP-dependent protein degradation. The 26S proteasome is also involved in many non-proteolytic cellular activities, which are often mediated by subunits in its 19S regulatory complex. Unlike the entire 26S proteasome, the 20S CP performs a relative simple protease function and is biochemically very stable. Immunoproteasome is responsible for breaking down foreign proteins into short antigenic peptides, which are ligands of MHC class I molecules. ATPase induced gate opening in the 20S CP) [Kim 2011]; development of SpliceMet: a method that combines combinatorial computations with mass spectrometric analyses of proteasome-generated spliced peptides, for analysis of peptides, presented by MHC class I molecules on the cell surface, in a manner independent of cytotoxic T lymphocytes, kinetics, detailed overview [Liepe 2010]; physiological function (the 20S proteasome, which is the major proteolytic enzyme of the cell, is responsible for the generation of antigenic peptides derived from endogenously expressed foreign or aberrant protein molecules. The proteasome-generated spliced peptides are presented by MHC class I molecules to the outside world so that they can be specifically recognised by cytotoxic T lymphocytes at the cell surface. Peptide splicing is an intrinsic additional catalytic property of the proteasome) [Liepe 2010]
Expression in Homo sapiens: up-regulated (importance of antioxidant response elements in Nrf1-mediated upregulation of proteasome subunit genes) [Radhakrishnan 2010]

References:
[Wang 2003] Wang, C.C.; Bozdech, Z.; Liu, C.l.; Shipway, A.; Backes, B.J.; Harris, J.L.; Bogyo, M. Biochemical analysis of the 20 S proteasome of Trypanosoma brucei (2003), J. Biol. Chem., 278, 15800-15808.
[Fu 2007] Fu, Y.; Xu, B.; Zou, X.; Ma, C.; Yang, X.; Mou, K.; Fu, G.; Lue, Y.; Xu, P. Design and synthesis of a novel class of furan-based molecules as potential 20S proteasome inhibitors (2007), Bioorg. Med. Chem. Lett., 17, 1102-1106.
[Huo 2010] Huo, C.; Yang, H.; Cui, Q.C.; Dou, Q.P.; Chan, T.H. Proteasome inhibition in human breast cancer cells with high catechol-O-methyltransferase activity by green tea polyphenol EGCG analogs (2010), Bioorg. Med. Chem., 18, 1252-1258.
[Nakamura 2009] Nakamura, H.; Watanabe, M.; Ban, H.S.; Nabeyama, W.; Asai, A. Synthesis and biological evaluation of boron peptide analogues of Belactosin C as proteasome inhibitors (2009), Bioorg. Med. Chem. Lett., 19, 3220-3224.
[Elangovan 2009] Elangovan, M.; Shin, D.Y.; Yoo, Y.J. The ubiquitin-interacting motifs of S5a as a unique upstream inhibitor of the 26S proteasome (2009), Biochem. Biophys. Res. Commun., 388, 723-726.
[Baldisserotto 2009a] Baldisserotto, A.; Marastoni, M.; Gavioli, R.; Tomatis, R. New cyclic peptide proteasome inhibitors (2009), Bioorg. Med. Chem. Lett., 19, 1966-1969.
[Baldisserotto 2009b] Baldisserotto, A.; Destro, F.; Vertuani, G.; Marastoni, M.; Gavioli, R.; Tomatis, R. N-terminal-prolonged vinyl ester-based peptides as selective proteasome beta1 subunit inhibitors (2009), Bioorg. Med. Chem., 17, 5535-5540.
[Roccaro 2010] Roccaro, A.M.; Sacco, A.; Aujay, M.; Ngo, H.T.; Azab, A.K.; Azab, F.; Quang, P.; Maiso, P.; Runnels, J.; Anderson, K.C.; Demo, S.; Ghobrial, I.M. Selective inhibition of chymotrypsin-like activity of the immunoproteasome and constitutive proteasome in Waldenstrom macroglobulinemia (2010), Blood, 115, 4051-4060.
[Baumann 2009] Baumann, P.; Mueller, K.; Mandl-Weber, S.; Leban, J.; Doblhofer, R.; Ammendola, A.; Baumgartner, R.; Oduncu, F.; Schmidmaier, R. The peptide-semicarbazone S-2209, a representative of a new class of proteasome inhibitors, induces apoptosis and cell growth arrest in multiple myeloma cells (2009), Br. J. Haematol., 144, 875-886.
[Seeger 2010] Seeger, J.M.; Schmidt, P.; Brinkmann, K.; Hombach, A.A.; Coutelle, O.; Zigrino, P.; Wagner-Stippich, D.; Mauch, C.; Abken, H.; Kroenke, M.; Kashkar, H. The proteasome inhibitor bortezomib sensitizes melanoma cells toward adoptive CTL attack (2010), Cancer Res., 70, 1825-1834.
[Kupperman 2010] Kupperman, E.; Lee, E.C.; Cao, Y.; Bannerman, B.; Fitzgerald, M.; Berger, A.; Yu, J.; Yang, Y.; Hales, P.; Bruzzese, F.; Liu, J.; Blank, J.; Garcia, K.; Tsu, C.; Dick, L.; Fleming, P.; Yu, L.; Manfredi, M.; Rolfe, M.; Bolen, J. Evaluation of the proteasome inhibitor MLN9708 in preclinical models of human cancer (2010), Cancer Res., 70, 1970-1980.
[Hindo 2009] Hindo, S.S.; Frezza, M.; Tomco, D.; Heeg, M.J.; Hryhorczuk, L.; McGarvey, B.R.; Dou, Q.P.; Verani, C.N. Metals in anticancer therapy: copper(II) complexes as inhibitors of the 20S proteasome (2009), Eur. J. Med. Chem., 44, 4353-4361.
[Alvarez-Castelao 2009] Alvarez-Castelao, B.; Martin-Guerrero, I.; Garcia-Orad, A.; Castano, J.G. Cytomegalovirus promoter up-regulation is the major cause of increased protein levels of unstable reporter proteins after treatment of living cells with proteasome inhibitors (2009), J. Biol. Chem., 284, 28253-28262.
[Berges 2009] Berges, C.; Haberstock, H.; Fuchs, D.; Sadeghi, M.; Opelz, G.; Daniel, V.; Naujokat, C. Proteasome inhibition activates the mitochondrial pathway of apoptosis in human CD4+ T cells (2009), J. Cell. Biochem., 108, 935-946.
[Zhang 2010] Zhang, X.; Frezza, M.; Milacic, V.; Ronconi, L.; Fan, Y.; Bi, C.; Fregona, D.; Dou, Q.P. Inhibition of tumor proteasome activity by gold-dithiocarbamato complexes via both redox-dependent and -independent processes (2010), J. Cell. Biochem., 109, 162-172.
[Matondo 2010] Matondo, M.; Bousquet-Dubouch, M.P.; Gallay, N.; Uttenweiler-Joseph, S.; Recher, C.; Payrastre, B.; Manenti, S.; Monsarrat, B.; Burlet-Schiltz, O. Proteasome inhibitor-induced apoptosis in acute myeloid leukemia: a correlation with the proteasome status (2010), Leuk. Res., 34, 498-506.
[Radhakrishnan 2010] Radhakrishnan, S.K.; Lee, C.S.; Young, P.; Beskow, A.; Chan, J.Y.; Deshaies, R.J. Transcription factor Nrf1 mediates the proteasome recovery pathway after proteasome inhibition in mammalian cells (2010), Mol. Cell, 38, 17-28.
[Singh 2010] Singh, L.R.; Gupta, S.; Honig, N.H.; Kraus, J.P.; Kruger, W.D. Activation of mutant enzyme function in vivo by proteasome inhibitors and treatments that induce Hsp70 (2010), PLoS Genet., 6, e1000807.
[Clerc 2009] Clerc, J.; Groll, M.; Illich, D.J.; Bachmann, A.S.; Huber, R.; Schellenberg, B.; Dudler, R.; Kaiser, M. Synthetic and structural studies on syringolin A and B reveal critical determinants of selectivity and potency of proteasome inhibition (2009), Proc. Natl. Acad. Sci. USA, 106, 6507-6512.
[Bardag-Gorce 2009] Bardag-Gorce, F. Nuclear effects of ethanol-induced proteasome inhibition in liver cells (2009), World J. Gastroenterol., 15, 1163-1167.
[Kim 2011] Kim, H.M.; Yu, Y.; Cheng, Y. Structure characterization of the 26S proteasome (2011), Biochim. Biophys. Acta, 1809, 67-79.
[Deriziotis 2011] Deriziotis, P.; Andre, R.; Smith, D.M.; Goold, R.; Kinghorn, K.J.; Kristiansen, M.; Nathan, J.A.; Rosenzweig, R.; Krutauz, D.; Glickman, M.H.; Collinge, J.; Goldberg, A.L.; Tabrizi, S.J. Misfolded PrP impairs the UPS by interaction with the 20S proteasome and inhibition of substrate entry (2011), EMBO J., 30, 3065-3077.
[Liepe 2010] Liepe, J.; Mishto, M.; Textoris-Taube, K.; Janek, K.; Keller, C.; Henklein, P.; Kloetzel, P.M.; Zaikin, A. The 20S proteasome splicing activity discovered by SpliceMet (2010), PLoS Comput. Biol., 6, e1000830.
[Sun 2015] Sun, Q.; Xu, B.; Niu, Y.; Xu, F.; Liang, L.; Wang, C.; Yu, J.; Yan, G.; Wang, W.; Jin, H.; Xu, P. Synthesis, bioactivity, docking and molecular dynamics studies of furan-based peptides as 20S proteasome inhibitors (2015), ChemMedChem, 10, 498-510.
[Harshbarger 2015] Harshbarger, W.; Miller, C.; Diedrich, C.; Sacchettini, J. Crystal structure of the human 20S proteasome in complex with carfilzomib (2015), Structure, 23, 418-424.
[Gruba 2016] Gruba, N.; Wysocka, M.; Brzezinska, M.; Debowski, D.; Rolka, K.; Martin, N.; Lesner, A. Novel internally quenched substrate of the trypsin-like subunit of 20S eukaryotic proteasome (2016), Anal. Biochem., 508, 38-45 .
[Hasinoff 2018] Hasinoff, B.B. Progress curve analysis of the kinetics of slow-binding anticancer drug inhibitors of the 20S proteasome (2018), Arch. Biochem. Biophys., 639, 52-58 .
[Rut 2018] Rut, W.; Poreba, M.; Kasperkiewicz, P.; Snipas, S.J.; Drag, M. Selective substrates and activity-based probes for imaging of the human constitutive 20S proteasome in cells and blood samples (2018), J. Med. Chem., 61, 5222-5234 .
[Da Fonseca 2015] Da Fonseca, P.; Morris, E. Cryo-EM reveals the conformation of a substrate analogue in the human 20S proteasome core (2015), Nat. Commun., 6, 7573 .